Mercuric Chloride
Xenopus laevis, Comparative Toxicogenomics Database, MeSH D008627

Mercuric Chloride results in decreased activity of protein:
- MPST, TST (PMID 21605701)
- GTF3A (PMID 11377384)

Mercuric Chloride results in increased activity of protein:
- SLC12A6 (PMID 11443066)

Effects on cell and tissue processes:
- Mercuric Chloride results in decreased glutathione biosynthetic process, in Liver (PMID 21605701)
- Mercuric Chloride results in decreased glutathione biosynthetic process, in Heart (PMID 21605701)
- Mercuric Chloride results in decreased glutathione biosynthetic process, in Muscle, Skeletal (PMID 21605701)
- Mercuric Chloride results in increased glutathione biosynthetic process, in Kidney (PMID 21605701)
- Mercuric Chloride results in increased glutathione biosynthetic process, in Brain (PMID 21605701)
- Mercuric Chloride results in increased glutathione biosynthetic process, in Testis (PMID 21605701)
- Mercuric Chloride results in increased glutathione hydrolase activity, in Kidney (PMID 21605701)
- Mercuric Chloride results in increased glutathione hydrolase activity, in Brain (PMID 21605701)
- Mercuric Chloride results in increased glutathione hydrolase activity, in Testis (PMID 21605701)
